MNXR106707: anthranilate,NADH:oxygen oxidoreductase (1,2-hydroxylating, deaminating, decarboxylating)

Reaction: NADH + anthranilate + 3 H(+) + O2 = CO2 + NH4(+) + catechol + NAD(+)
Mass and charge balanced.
Compounds:
- NADH (MNXM10; chebi:57945), C21H27N7O14P2, charge -2, SMILES NC(=O)C1=CN([C@@H]2O[C@H](COP(=O)([O-])OP(=O)([O-])OC[C@H]3O[C@@H](N4C=NC5=C4N=CN=C5N)[C@H](O)[C@@H]3O)[C@@H](O)[C@H]2O)C=CC1
- anthranilate (MNXM188; chebi:16567), C7H6NO2, charge -1, SMILES NC1=C(C(=O)[O-])C=CC=C1
- H(+) (MNXM1; mnx:PROTON), H, charge 1, SMILES [H+]
- O2 (MNXM735438; chebi:15379), O2, charge 0, SMILES O=O
- CO2 (MNXM13; chebi:16526), CO2, charge 0, SMILES O=C=O
- NH4(+) (MNXM729302; chebi:28938), H4N, charge 1, SMILES [H][N+]([H])([H])[H]
- catechol (MNXM731896; chebi:18135), C6H6O2, charge 0, SMILES OC1=CC=CC=C1O
- NAD(+) (MNXM8; chebi:57540), C21H26N7O14P2, charge -1, SMILES NC(=O)C1=CC=C[N+]([C@@H]2O[C@H](COP(=O)([O-])OP(=O)([O-])OC[C@H]3O[C@@H](N4C=NC5=C4N=CN=C5N)[C@H](O)[C@@H]3O)[C@@H](O)[C@H]2O)=C1
EC numbers: 1.14.12.1 (anthranilate 1,2-dioxygenase (deaminating, decarboxylating))

The same reaction in each source database:
- BiGG ANDO1: CO2 CO2 + Nicotinamide adenine dinucleotide + Ammonia + Catechol = Anthranilate + Nicotinamide adenine dinucleotide - reduced + O2 O2
- KEGG R00823 (anthranilate,NADH:oxygen oxidoreductase (1,2-hydroxylating, deaminating, decarboxylating)): Anthranilate + Oxygen + NADH + H+ <=> Catechol + Ammonia + CO2 + NAD+
- Rhea 11076: anthranilate + NADH + O2 + 3 H(+) = catechol + NH4(+) + CO2 + NAD(+)
- ModelSEED rxn00594 (Anthranilate,NADH:oxygen oxidoreductase (1,2-hydroxylating, deaminating, decarboxylating); Anthranilate,NADH:oxygen oxidoreductase (1,2-hydroxylating,; R00823; anthranilate 1,2-dioxygenase (deaminating, decarboxylating); anthranilate hydroxylase; anthranilate,NAD(P)H:oxygen oxidoreductase (1,2-hydroxylating, deaminating, decarboxylating); anthranilic acid hydroxylase; anthranilic hydroxylase; deaminating, decarboxylating)): NADH + O2 + 3 H+ + Anthranilate = NAD + CO2 + NH3 + Catechol
